Measured equilibrium constants and enthalpies of enzyme-catalysed reactions
D-ribulose 5-phosphate(aq) = D-xylulose 5-phosphate(aq)
  Casazza J.P.; Veech R.L.; J. Biol. Chem.; 261 690 (1986). Method: enzymatic assay and spectrophotometry. Buffer: phosphate (0.020 mol dm-3).
  - K' 1.82, T 311.15 K, pH 7, pMg 3, I 0.25 M, rating A
D-ribulose 5-phosphate(aq) = D-xylulose 5-phosphate(aq)
  Ashwell G.; Hickman J.; J. Biol. Chem.; 226 65 (1957). Method: spectrophotometry. Buffer: imidazole (0.01 mol dm-3).
  - K' 1.4, T 310.15 K, pH 7.5, rating C
D-ribulose 5-phosphate(aq) = D-xylulose 5-phosphate(aq)
  Stumpf P.K.; Horecker B.L.; J. Biol. Chem.; 218 753 (1956). Method: spectrophotometry. Buffer: Tris (0.025 mol dm-3).
  - K' 0.83, T 310.15 K, pH 7.5, rating C
D-ribulose 5-phosphate(aq) = D-xylulose 5-phosphate(aq)
  Hurwitz J.; Horecker B.L.; J. Biol. Chem.; 223 993 (1956). Method: enzymatic assay and spectrophotometry. Buffer: Tris (0.078 mol dm-3).
  - K' 1.5, T 298.15 K, pH 7.5, rating B
D-ribulose 5-phosphate(aq) = D-xylulose 5-phosphate(aq)
  Tabachnick M.; Srere P.A.; Cooper J.; Racker E.; Arch. Biochem. Biophys.; 74 315 (1958). Method: enzymatic assay and spectrophotometry. Buffer: glycylglycine (0.056 mol dm-3).
  - K' 3, T 310.15 K, pH 7.5, rating B

Thermodynamics of the reactions of ribulose-phosphate 3-epimerase (EC 5.1.3.1), NIST TECRDB.